Organism: Natronomonas pharaonis (strain ATCC 35678 / DSM 2160 / CIP 103997 / JCM 8858 / NBRC 14720 / NCIMB 2260 / Gabara) (Halobacterium pharaonis)

Sub-pathway: L-threonine from L-aspartate
Step 4 of 5: Homoserine kinase, gene thrB (NP_4524A), UniProt Q3INF0, EC 2.7.1.39
  L-homoserine + ATP = O-phospho-L-homoserine + ADP + H(+) [RHEA:13985]
  Location: Cytoplasm
  Function: Catalyzes the ATP-dependent phosphorylation of L-homoserine to L-homoserine phosphate.
  Evidence for the pathway: by sequence model

Pathway: L-threonine biosynthesis (amino-acid biosynthesis) in Natronomonas pharaonis (strain ATCC 35678 / DSM 2160 / CIP 103997 / JCM 8858 / NBRC 14720 / NCIMB 2260 / Gabara) (Halobacterium pharaonis).
